Tumor-associated neutrophil tumoricidal mechanisms
Therapeutic potential of tumor-associated neutrophils: dual role and phenotypic plasticity. Yanting Zhou, et al. Signal Transduct Target Ther. 2025;10(NA). PMC12134342, F4

Tumor-associated neutrophil tumoricidal mechanisms. TANs exert antitumor effects through mechanisms such as direct cytotoxicity, antibody-opsonized killing, and inhibition of tumor metastasis. a Direct cytotoxicity. TANs directly kill tumor cells by releasing NE, NO, and H2O2 or forming NETs to produce MPO and defensins. The HGF/MET pathway can induce the production of iNOS and NO in TANs. H2O2 can activate TRPM2, leading to Ca2+ influx to kill tumor cells. TRPM2 also enhances the expression of CXCL2, promoting additional TAN recruitment. Moreover, the Fas/Fas-L interaction is implicated in the promotion of cytotoxic mechanisms. b Antibody-opsonized killing. Fc receptors on the surface of TANs interact with the Fc domains of antibodies bound to cancer cells, mediating ADCC. Mac-1 enhances FcγR-mediated trogocytosis, which is inhibited by the CD47-SIRPα axis and Siglec-9/7/5/14-sialic acid interactions. Therefore, using antibodies or blocking the CD47-SIRPα axis to promote TAN ADCC against tumors is another therapeutic approach. Trogocytosis mediates the removal of the target antigen CD20 from tumor cells. Enhancing the trogocytosis function of TANs against tumors and suppressing resistance are currently therapeutic avenues. c Inhibition of tumor metastasis. CG and NE produced by TANs can inhibit the migration of tumor cells. (Abbreviations: CG cathepsin G, iNOS inducible nitric oxide synthase, Mac-1 macrophage-1 antigen, RAGE receptor for advanced glycation end products, HGF hepatocyte growth factor.)

Automatic matches of the figure's words to Homo sapiens gene names (unchecked): TRPM2, MPO, FAS, QPCTL, CXCL2, CD47, SIRPA, HGF
